Organism: Homo sapiens
Source: CollecTRI2
Regulator class: DNA-binding transcription factor
Content: signed links from curated resources and from text mining of abstracts (ExTRI2); counts in brackets are statements of an increase or a decrease

Activated targets (2):
- INS (insulin): GEREDB; PMID 15048808
- U2AF2 (U2 small nuclear RNA auxiliary factor 2): ExTRI2; PMID 32894165

Repressed targets (3):
- EPHB1 (EPH receptor B1): ExTRI2, GEREDB (0 up, 4 down); PMID 15537545, 22183394
- AANAT (aralkylamine N-acetyltransferase): ExTRI2 (0 up, 2 down); PMID 37649242
- ZIC2 (Zic family zinc finger 2): ExTRI2 (0 up, 2 down); PMID 15537545

Targets with no sign in the literature, given a positive sign by the database's default rules (2):
- ANGPT2 (angiopoietin 2): ExTRI2; PMID 32753650
- VEGFA (vascular endothelial growth factor A): ExTRI2; PMID 32894165

Regulator: ISL2 (ISL LIM homeobox 2)
